ModelSEED model template for core metabolism, version 6. Each reaction is followed by the functional roles that bring it into a model.

Pyruvate + TPP + H+ => CO2 + 2-Hydroxyethyl-ThPP (rxn00011; conditional)
  requires: Acetolactate synthase small subunit (EC 2.2.1.6), Xanthomonadales type OR Acetolactate synthase, catabolic (EC 2.2.1.6) OR (Pyruvate decarboxylase (EC 4.1.1.1) AND Pyruvate dehydrogenase E1 component alpha subunit (EC 1.2.4.1) AND Pyruvate dehydrogenase E1 component (EC 1.2.4.1) AND Pyruvate dehydrogenase E1 component beta subunit (EC 1.2.4.1)) OR Acetolactate synthase small subunit (EC 2.2.1.6) OR Acetolactate synthase large subunit (EC 2.2.1.6)
ATP + Phosphate + Pyruvate => PPi + AMP + Phosphoenolpyruvate + 2 H+ (rxn00151; conditional)
  requires: Pyruvate,phosphate dikinase (EC 2.7.9.1)
ATP + Oxaloacetate => ADP + CO2 + Phosphoenolpyruvate (rxn00247; conditional)
  requires: Phosphoenolpyruvate carboxykinase [ATP] (EC 4.1.1.49)
Oxaloacetate + GTP => CO2 + GDP + Phosphoenolpyruvate (rxn00305; conditional)
  requires: Phosphoenolpyruvate carboxykinase [GTP] (EC 4.1.1.32)
NAD + L-Lactate <=> NADH + Pyruvate + H+ (rxn00499; conditional)
  requires: L-lactate dehydrogenase (EC 1.1.1.27) OR L-lactate dehydrogenase
ATP + Pyruvate + H2CO3 <=> ADP + Phosphate + Oxaloacetate + H+ (rxn00250; conditional)
  requires: (Pyruvate carboxyl transferase subunit B (EC 6.4.1.1) AND Pyruvate carboxylase subunit A (EC 6.4.1.1) AND Pyruvate carboxylase subunit B (biotin-containing) (EC 6.4.1.1) AND pyruvate carboxylase (EC 6.4.1.1) AND Pyruvate carboxyl transferase (EC 6.4.1.1) AND Pyruvate carboxylase subunit B (EC 6.4.1.1) AND Pyruvate carboxyl transferase subunit A (EC 6.4.1.1)) OR Pyruvate:Oxaloacetate transcarboxylase domain protein OR Pyruvate:Oxaloacetate transcarboxylase domain protein / Biotin carboxyl carrier protein
Oxaloacetate + H+ => CO2 + Pyruvate (rxn00162; conditional)
  requires: Oxaloacetate decarboxylase involved in citrate fermentation, predicted (EC 4.1.1.3) AND Oxaloacetate decarboxylase involved in citrate fermentation (EC 4.1.1.3) AND Oxaloacetate decarboxylase alpha chain (EC 4.1.1.3) AND Oxaloacetate decarboxylase beta chain (EC 4.1.1.3) AND Oxaloacetate decarboxylase gamma chain (EC 4.1.1.3) AND oxaloacetate decarboxylase (EC 4.1.1.3) AND Oxaloacetate decarboxylase, divalent-cation-dependent (EC 4.1.1.3)
CoA + Pyruvate => Acetyl-CoA + Formate (rxn00157; conditional)
  requires: Pyruvate formate-lyase (EC 2.3.1.54)
NAD + L-Malate => NADH + CO2 + Pyruvate (rxn00159; conditional)
  requires: Malolactic enzyme (EC 1.-.-.-) OR NAD-dependent malic enzyme (EC 1.1.1.38)
NADP + L-Malate => NADPH + CO2 + Pyruvate (rxn00161; conditional)
  requires: NADP-dependent malic enzyme (EC 1.1.1.40)
NAD + D-Lactate <=> NADH + Pyruvate + H+ (rxn00500; conditional)
  requires: D-lactate dehydrogenase (EC 1.1.1.28) OR D-lactate dehydrogenase
H2O + NAD + Acetaldehyde => NADH + Acetate + 2 H+ (rxn00506; conditional)
  requires: Aldehyde dehydrogenase (EC 1.2.1.3)
ADP + Phosphate + Acetyl-CoA => ATP + CoA + Acetate (rxn00172; conditional)
  requires: Acetyl-CoA synthetase (ADP-forming) alpha chain (EC 6.2.1.13) OR Acetyl-CoA synthetase (ADP-forming) beta chain (EC 6.2.1.13) OR Acetyl-CoA synthetase (ADP-forming) alpha and beta chains, putative
Acetyl-CoA + Propionate <=> Acetate + Propionyl-CoA (rxn00677; conditional)
H2O + NADP + Acetaldehyde => NADPH + Acetate + 2 H+ (rxn00507; conditional)
  requires: Putative NAD(P)-dependent oxidoreductase EC-YbbO AND Uncharacterized oxidoreductase YghA AND Aldehyde dehydrogenase B (EC 1.2.1.22) AND NADPH-dependent broad range aldehyde dehydrogenase YqhD
L-Lactate <=> D-Lactate (rxn01057; conditional)
  requires: LarA: implicated in lactate racemization
H2O + (R)-S-Lactoylglutathione => GSH + H+ + D-Lactate (rxn01274; conditional)
  requires: Hydroxyacylglutathione hydrolase (EC 3.1.2.6)
(R)-S-Lactoylglutathione <=> GSH + 2-Oxopropanal (rxn01834; conditional)
  requires: Lactoylglutathione lyase (EC 4.4.1.5) OR Possible glyoxylase family protein (Lactoylglutathione lyase) (EC 4.4.1.5)
Lipoamide + 2-Hydroxyethyl-ThPP => TPP + S-Acetyldihydrolipoamide (rxn02342; conditional)
  requires: Pyruvate dehydrogenase E1 component (EC 1.2.4.1) AND Pyruvate dehydrogenase E1 component alpha subunit (EC 1.2.4.1) AND Pyruvate dehydrogenase E1 component beta subunit (EC 1.2.4.1)
CoA + S-Acetyldihydrolipoamide => Acetyl-CoA + Dihydrolipoamide (rxn01871; conditional)
  requires: Dihydrolipoamide acetyltransferase component of pyruvate dehydrogenase complex (EC 2.3.1.12)
L-Malate <=> H2O + Fumarate (rxn00799; conditional)
  requires: Fumarate hydratase class I, aerobic (EC 4.2.1.2) OR Fumarate hydratase class I (EC 4.2.1.2) OR Fumarate hydratase class I, anaerobic (EC 4.2.1.2) OR Fumarate hydratase class II (EC 4.2.1.2) OR Fumarate hydratase class I, beta region (EC 4.2.1.2) OR Fumarate hydratase class I, alpha region (EC 4.2.1.2)
FAD + H+ + L-Malate <=> Oxaloacetate + FADH2 (rxn00935; conditional)
  requires: Malate:quinone oxidoreductase (EC 1.1.5.4)

These steps belong to the pathway Pyruvate metabolism.